A compound

Properties
* Formula: C7H10NO6PS
* Exact mass: 266.9966
* Mol weight: 267.20

Reactions
* 2-[(2R,5Z)-2-Carboxy-4-methylthiazol-5(2H)-ylidene]ethyl phosphate <=> this compound (R09977, EC 5.3.99.10)
* ADP-5-ethyl-4-methylthiazole-2-carboxylate + H2O <=> this compound + AMP (R10711)
* 4-Amino-5-hydroxymethyl-2-methylpyrimidine diphosphate + this compound <=> Thiamin monophosphate + Diphosphate + CO2 (R10712, EC 2.5.1.3)

Pathways
* Thiamine metabolism (map00730)
* Metabolic pathways (map01100)
* Biosynthesis of cofactors (map01240)

Modules
* Thiamine biosynthesis, prokaryotes, AIR (+ DXP/tyrosine) => TMP/TPP (M00127)
* Thiamine biosynthesis, prokaryotes, AIR (+ DXP/glycine) => TMP/TPP (M00895)
* Thiamine biosynthesis, archaea, AIR (+ NAD+) => TMP/TPP (M00896)
* Thiamine biosynthesis, plants, AIR (+ NAD+) => TMP/thiamine/TPP (M00897)
* Thiamine biosynthesis, pyridoxal-5P => TMP/thiamine/TPP (M00898)

Name of this compound: 2-(2-Carboxy-4-methylthiazol-5-yl)ethyl phosphate
KEGG compound C20247
Also called: 4-Methyl-5-[2-(phosphonooxy)ethyl]-1,3-thiazole-2-carboxylate; cThz-P

Cross-references
* PubChem: 163311990
* PDB-CCD: 3NM[PDBj]
